Methionine Metabolism in Escherichia coli
Subsystem of Zhuang2011 - Ecoli FBA with membrane economics (BioModels MODEL1105030000), a genome-scale metabolic model of Escherichia coli. It holds 14 reactions and 14 genes.

1. homoserine O succinyltransferase (HSST), EC 2.3.1.46
   L-Homoserine + Succinyl-CoA => Coenzyme-A + O-Succinyl-L-homoserine  (cytoplasm)
   Genes: metA [b4013]

2. O succinylhomoserine lyase L cysteine (SHSL1), EC 2.5.1.48
   L-Cysteine + O-Succinyl-L-homoserine => L-Cystathionine + H + Succinate  (cytoplasm)
   Genes: metB [b3939]

3. cystathionine b lyase (CYSTL), EC 4.4.1.8
   L-Cystathionine + H2O => L-Homocysteine + Ammonium + Pyruvate  (cytoplasm)
   Genes: malY [b1622] or metC [b3008]

4. homocysteine S methyltransferase (HCYSMT), EC 2.1.1, 2.1.1.10
   S-Adenosyl-L-methionine + L-Homocysteine => S-Adenosyl-L-homocysteine + H + L-Methionine  (cytoplasm)
   Genes: mmuM [b0261]

5. S adenosylhomocysteine nucleosidase (AHCYSNS), EC 3.2.2.9
   S-Adenosyl-L-homocysteine + H2O => Adenine + S-Ribosyl-L-homocysteine  (cytoplasm)
   Genes: mtn [b0159]

6. S ribosylhomocysteine cleavage enzyme (RHCCE), EC 4.4.1.21
   S-Ribosyl-L-homocysteine => 4-5-dihydroxy-2-3-pentanedione + L-Homocysteine  (cytoplasm)
   Genes: luxS [b2687]

7. 4 5 dihydroxy 2 3 pentanedione cyclization spontaneous (DHPTDCs)
   4-5-dihydroxy-2-3-pentanedione => H2O + 4-hydroxy-5-methyl-3-2H-furanone  (cytoplasm)
   Genes: none (spontaneous)

8. Homocysteine Methyltransferase (HCYSMT2), EC 2.1.1.10
   L-Homocysteine + S-Methyl-L-methionine => H + 2 L-Methionine  (cytoplasm)
   Genes: mmuM [b0261]

9. methionine adenosyltransferase (METAT), EC 2.5.1.6
   ATP + H2O + L-Methionine => S-Adenosyl-L-methionine + Phosphate + Diphosphate  (cytoplasm)
   Genes: metK [b2942]

10. methionine oxidation spontaneous (METOX1s)
   Hydrogen-peroxide + L-Methionine => H2O + L-Methionine-Sulfoxide  (cytoplasm)
   Genes: none (spontaneous)

11. L methionine S oxide reductase (METSOXR1), EC 1.8.4.13, 1.8.4.14
   L-Methionine-Sulfoxide + Reduced-thioredoxin => H2O + L-Methionine + Oxidized-thioredoxin  (cytoplasm)
   Genes: (msrA [b4219] and trxC [b2582]) or (msrA [b4219] and trxA [b3781])

12. methionine oxidation 2 spontaneous (METOX2s)
   Hydrogen-peroxide + L-Methionine => H2O + L-methionine-R-sulfoxide  (cytoplasm)
   Genes: none (spontaneous)

13. L methionine R sulfoxide reductase (METSOXR2), EC 1.8.4.14
   L-methionine-R-sulfoxide + Reduced-thioredoxin => H2O + L-Methionine + Oxidized-thioredoxin  (cytoplasm)
   Genes: (msrB [b1778] and trxC [b2582]) or (msrB [b1778] and trxA [b3781])

14. methionine synthase (METS), EC 2.1.1.13
   5-Methyltetrahydrofolate + L-Homocysteine => H + L-Methionine + 5-6-7-8-Tetrahydrofolate  (cytoplasm)
   Genes: metH [b4019] or metE [b3829]

Genes: mtn, malY, metC, mmuM, metA, metK, metH, metE, msrA, trxC, trxA, msrB, luxS, metB